MNXR136798: R08519

Reaction: Thyroglobulin L-tyrosine (MNXM728888) = L-Tyrosyl-tRNA(Tyr) (MNXM741216)
Not balanced or not checked.
Compounds:
- Thyroglobulin L-tyrosine (MNXM728888; seedM:cpd16536), C10H10N2O3*2, charge 0, SMILES [*]NC(=O)[C@H](CC1=CC=C(O)C=C1)NC([*])=O
- L-Tyrosyl-tRNA(Tyr) (MNXM741216; seedM:cpd12194)

The same reaction in each source database:
- ModelSEED rxn12162 (R08519): L-Tyrosyl-tRNA(Tyr) = Thyroglobulin L-tyrosine
